Organism: Bos taurus
Type: enzyme
General function: Energy production and conversion

Associated metabolites
FAD

Pathways
Steroid Biosynthesis (SMP0087233)

Protein: DHCR24 protein (gene DHCR24, UniProt A6QR14, BMDBP02110)